MNXR157740: Gamma glutamyl spermidine synthase

Reaction: Gamma glutamyl spermidine + ADP + phosphate = spermidine + ATP + L-glutamate
Not balanced or not checked.
Compounds:
- Gamma glutamyl spermidine (MNXM1093038; biggM:ggspmd)
- ADP (MNXM40333; chebi:456216), C10H12N5O10P2, charge -3, SMILES NC1=NC=NC2=C1N=CN2[C@@H]1O[C@H](COP(=O)([O-])OP(=O)([O-])[O-])[C@@H](O)[C@H]1O
- phosphate (MNXM9; chebi:43474), HO4P, charge -2, SMILES [H]OP(=O)([O-])[O-]
- spermidine (MNXM124; chebi:57834), C7H22N3, charge 3, SMILES [NH3+]CCCC[NH2+]CCC[NH3+]
- ATP (MNXM3; chebi:30616), C10H12N5O13P3, charge -4, SMILES NC1=NC=NC2=C1N=CN2[C@@H]1O[C@H](COP(=O)([O-])OP(=O)([O-])OP(=O)([O-])[O-])[C@@H](O)[C@H]1O
- L-glutamate (MNXM741173; chebi:29985), C5H8NO4, charge -1, SMILES [NH3+][C@@H](CCC(=O)[O-])C(=O)[O-]

The same reaction in each source database:
- BiGG GGSPMDS (Gamma glutamyl spermidine synthase): ADP C10H12N5O10P2 + H+ + Phosphate + Gamma glutamyl spermidine = ATP C10H12N5O13P3 + L-Glutamate + Spermidine
